Dmxl2 (MGI:MGI:2444630)
Organism: Mus musculus
Type: Gene Ontology causal activity model

Annotated activities:
- Dmxl2 acts causally upstream of or within sensory perception of smell [PMID 30735494]
- Dmxl2 acts causally upstream of or within corpus callosum development [PMID 29078390]
- Dmxl2 acts causally upstream of or within chemical synaptic transmission (ends in main olfactory bulb olfactory nerve layer) [PMID 30735494]
- Dmxl2 acts causally upstream of or within glucose homeostasis [PMID 30735494]
- Dmxl2 acts causally upstream of or within spermatogenesis [PMID 30735494]
- Dmxl2 has small GTPase binding [GO_REF:0000008]
Other statements:
- Dmxl2 (located in synaptic vesicle) [GO_REF:0000008]